MNXR194481: reaction in the MetaNetX namespace

Reaction: tetracosanoyl-CoA (MNXM1104012) + (4R)-hydroxysphing-(8E)-enine (MNXM735064) = N-tetracosanoyl-(4R)-hydroxysphing-(8E)-enine (MNXM1120412) + H(+) (MNXM1) + CoA (MNXM727276)
Mass and charge balanced.
Compounds:
- tetracosanoyl-CoA (MNXM1104012; chebi:65052), C45H78N7O17P3S, charge -4, SMILES CCCCCCCCCCCCCCCCCCCCCCCC(=O)SCCNC(=O)CCNC(=O)[C@H](O)C(C)(C)COP(=O)([O-])OP(=O)([O-])OC[C@H]1O[C@@H](N2C=NC3=C2N=CN=C3N)[C@H](O)[C@@H]1OP(=O)([O-])[O-]
- (4R)-hydroxysphing-(8E)-enine (MNXM735064; chebi:83175), C18H38NO3, charge 1, SMILES CCCCCCCCC/C=C/CCC[C@@H](O)[C@@H](O)[C@@H]([NH3+])CO
- N-tetracosanoyl-(4R)-hydroxysphing-(8E)-enine (MNXM1120412; chebi:157620), C42H83NO4, charge 0, SMILES CCCCCCCCC/C=C/CCC[C@@H](O)[C@@H](O)[C@H](CO)NC(=O)CCCCCCCCCCCCCCCCCCCCCCC
- H(+) (MNXM1; mnx:PROTON), H, charge 1, SMILES [H+]
- CoA (MNXM727276; chebi:57287), C21H32N7O16P3S, charge -4, SMILES CC(C)(COP(=O)([O-])OP(=O)([O-])OC[C@H]1O[C@@H](N2C=NC3=C2N=CN=C3N)[C@H](O)[C@@H]1OP(=O)([O-])[O-])[C@@H](O)C(=O)NCCC(=O)NCCS

The same reaction in each source database:
- Rhea 65644: (4R)-hydroxysphing-(8E)-enine + tetracosanoyl-CoA = N-tetracosanoyl-(4R)-hydroxysphing-(8E)-enine + CoA + H(+)
